MNXR186838: reaction in the MetaNetX namespace

Reaction: Reduced flavin + O2 + (+)-7-epi-12-oxojasmonoyl-L-phenylalanine = Flavin + (+)-7-epi-12-hydroxy-12-oxojasmonoyl-L-phenylalanine + H2O
Not balanced or not checked.
Compounds:
- Reduced flavin (MNXM728242; seedM:cpd21035), C12H11N4O2*, charge 0, SMILES [*]N1C2=CC(C)=C(C)C=C2NC2C(=O)NC(=O)N=C21
- O2 (MNXM735438; chebi:15379), O2, charge 0, SMILES O=O
- (+)-7-epi-12-oxojasmonoyl-L-phenylalanine (MNXM818391; metacycM:CPD-19819), C21H24NO5, charge -1, SMILES O=CC/C=C\C[C@@H]1C(=O)CC[C@@H]1CC(=O)N[C@@H](CC1=CC=CC=C1)C(=O)[O-]
- Flavin (MNXM729101; seedM:cpd11630), C12H9N4O2*, charge 0, SMILES [*]N1C2=CC(C)=C(C)C=C2N=C2C(=O)NC(=O)N=C21
- (+)-7-epi-12-hydroxy-12-oxojasmonoyl-L-phenylalanine (MNXM818392; metacycM:CPD-19820), C21H23NO6, charge -2, SMILES O=C([O-])C/C=C\C[C@@H]1C(=O)CC[C@@H]1CC(=O)N[C@@H](CC1=CC=CC=C1)C(=O)[O-]
- H2O (WATER; mnx:WATER), H2O, charge 0, SMILES [H]O[H]

The same reaction in each source database:
- ModelSEED rxn46373: O2 + Reduced flavin + (+)-7-epi-12-oxojasmonoyl-L-phenylalanine = H2O + 2 H+ + Flavin + (+)-7-epi-12-hydroxy-12-oxojasmonoyl-L-phenylalanine
